Ric8 protein regulates the mating and cAMP signal transduction pathways in C
A Ric8/Synembryn Homolog Promotes Gpa1 and Gpa2 Activation To Respectively Regulate Cyclic AMP and Pheromone Signaling in Cryptococcus neoformans. Jinjun Gong, et al. Eukaryot Cell. 2014 Oct;13(10):1290-1299. PMC4187651, F7

The Ric8 protein regulates the mating and cAMP signal transduction pathways in C. neoformans. The pheromone-responsive mating pathway consists of the upstream components, including the pheromone receptor Ste3α, the RGS protein Crg1, the Gα protein Gpa2, the Gβ protein Gpb1, and either the Gγ protein Gpg1 or the Gγ protein Gpg2. The cAMP signaling pathway consists of the G protein-coupled receptor homolog Gpr4, the Gα protein Gpa1, the Gβ-like protein Gib2, the Gγ proteins Gpg1/Gpg2, and the RGS protein Crg2. Ric8 performs a GEF function toward Gpa1 and Gpa2. It facilitates GDP-to-GTP exchange of Gpa1 to promote cAMP signaling that regulates growth, differentiation, and the production of virulence factors. It also promotes Gpa2 activation to subsequently prolong the positive regulatory function of Gpb1 in mating. Gpa3 likely functions as a distinctive Gα protein in a pathway that senses pheromones but counters the activity of Gpa2. No physical interactions have been established between Gpa3 and Gpb1 or between Gpa3 and Ric8.
